L-lysine biosynthesis via DAP pathway in Methanoregula boonei (strain DSM 21154 / JCM 14090 / 6A8)

Class: Amino-acid biosynthesis

Sub-pathway: (S)-tetrahydrodipicolinate from L-aspartate
Step 4 of 4: 4-hydroxy-tetrahydrodipicolinate reductase, gene dapB (Mboo_1397), UniProt A7I854, EC 1.17.1.8
  (S)-2,3,4,5-tetrahydrodipicolinate + NAD(+) + H2O = (2S,4S)-4-hydroxy-2,3,4,5-tetrahydrodipicolinate + NADH + H(+) [RHEA:35323]
  (S)-2,3,4,5-tetrahydrodipicolinate + NADP(+) + H2O = (2S,4S)-4-hydroxy-2,3,4,5-tetrahydrodipicolinate + NADPH + H(+) [RHEA:35331]
  Location: Cytoplasm
  Evidence for the pathway: by sequence model
